# PhnF regulon

Organism: Escherichia coli str. K-12 substr. MG1655
Source: RegPrecise 3
Regulator type: Transcription factor
Regulation mode: repressor
Size: 11 genes in 1 operons
Method: comparative genomics reconstruction; positions are relative to the first gene's start codon

Regulated operons:
Operon phnF-phnG-phnH-phnI-phnJ-phnK-phnL-phnM-phnN-phnO-phnP
  Site: TTGTCTACACAT at 6 (score 5)
  phnF (b4102): Transcriptional regulator for phosphonate utilization, GntR family
  phnG (b4101): Methylphosphonate degradation complex, carbon-phosphorus lyase subunit PhnG
  phnH (b4100): Methylphosphonate degradation complex, carbon-phosphorus lyase subunit PhnH
  phnI (b4099): Methylphosphonate degradation complex, carbon-phosphorus lyase subunit PhnI
  phnJ (b4098): Methylphosphonate degradation complex, carbon-phosphorus lyase subunit PhnJ
  phnK (b4097): Methylphosphonate degradation complex, carbon-phosphorus lyase subunit PhnK
  phnL (b4096): Methylphosphonate degradation complex, carbon-phosphorus lyase subunit PhnL
  phnM (b4095): Alpha-D-ribose-1-methylphosphonate-5-triphosphate hydrolase
  phnN (b4094): Ribose 1,5-bisphosphokinase activity (phosphoribosyl diphosphate forming)
  phnO (b4093): Aminoalkylphosphonic acid N-acetyltransferase
  phnP (b4092): Phosphoribosyl 1,2-cyclic phosphodiesterase (EC 3.1.4.-)

Biological process: Phosphonate utilization
Regulator family: GntR/Others
Regulator locus tag: b4102
Regulog: PhnF - Enterobacteriales
